Mwasa2011 - Cholera model with public health interventions (BioModels MODEL1812040007)

Mathematical analysis of a cholera model with public health interventions
Publication: Mathematical analysis of a cholera model with public health interventions. | Mwasa A, Tchuenche JM | Bio Systems , 9/ 2011 , Volume 105 , Issue 3 , pages: 190-200 Preprint | Department of Mathematics, Islamic University in Uganda, Mbale, Uganda. [e-mail removed] | Cholera, an acute gastro-intestinal infection and a waterborne disease continues to emerge in developing countries and remains an important global health challenge. We formulate a mathematical model that captures some essential dynamics of cholera transmission to study the impact of public health educational campaigns, vaccination and treatment as control strategies in curtailing the disease. The education-induced, vaccination-induced and treatment-induced reproductive numbers R(E), R(V), R(T) respectively and the combined reproductive number R(C) are compared with the basic reproduction number R(0) to assess the possible community benefits of these control measures. A Lyapunov functional approach is also used to analyse the stability of the equilibrium points. We perform sensitivity analysis on the key parameters that drive the disease dynamics in order to determine their relative importance to disease transmission and prevalence. Graphical representations are provided to qualitatively support the analytical results.

Format: SBML (L2V4)

Annotations: hasProperty (1 statement); Mathematical Modelling Ontology Ordinary differential equation model